R2T co-chaperone complex
Organism: Homo sapiens
Complex Portal accession: CPX-6153
Also called: R2TP-like complex

Putative co-chaperone required for the expression and for the assembly of other macromolecular complexes. This co-chaperone is particularly expressed in testis.

Properties: Contains a single hexameric ring of RUVBL1-RUVBL2 dimers.

Gene Ontology: ATP binding (GO:0005524); ATPase activity (GO:0016887); chaperone complex (GO:0101031); protein folding chaperone (GO:0044183); protein stabilization (GO:0050821)

Components:
- RPAP3 (RNA polymerase II-associated protein 3, UniProt Q9H6T3-2)
- RUVBL2 (RuvB-like 2, UniProt Q9Y230), 6 copies
- RUVBL1 (RuvB-like 1, UniProt Q9Y265), 6 copies

EC: 3.6.4.12
Rhea reactions: RHEA:13065
Evidence: biological system reconstruction evidence based on inference from background scientific knowledge used in manual assertion (ECO:0005547)
References: PMID 29844425, PMID 31738558